Operon: osmF-yehYXW
Species: Escherichia coli K-12 MG1655
Database: RegulonDB 14.5
Location: 2215745-2219481, reverse strand
Promoter sequences: the transcription start is the capital letter

Genes in order:
1. osmF (b2131): glycine betaine ABC transporter periplasmic binding protein OsmF
2. yehY (b2130): glycine betaine ABC transporter membrane subunit YehY
3. yehX (b2129): glycine betaine ABC transporter ATP binding subunit YehX
4. yehW (b2128): glycine betaine ABC transporter membrane subunit YehW

Transcription units:
- osmF, yehY, yehX, yehW, from promoter osmFp2 (sigma32). Weak evidence, PMID 15251200.
- osmF, yehY, yehX, yehW, from promoter osmFp1 (sigma38), start -42 from osmF, sequence attctgcaactgaatccttccgctcaagctaaccccgccattatcaactatgcttttctcTtaattcgctgaaaacaacag; activated by ppGpp. Weak evidence, PMID 15251200.
